MSL complex
Homo sapiens, CORUM

Synonyms: MOF-MSL1-MSL2-MSL3L1 complex
Functions: histone H4K5 acetyltransferase activity; histone H4K16 acetyltransferase activity
Cell line: HEK293FRT or Hela cells
Purification: affinity chromatography technology
Reference: PMID 20018852

Subunits (4):
- MSL2 (MSL complex subunit 2): E3 ubiquitin-protein ligase MSL2
- KAT8 (lysine acetyltransferase 8): Histone acetyltransferase KAT8
- MSL3 (MSL complex subunit 3): MSL complex subunit 3
- MSL1 (MSL complex subunit 1): Male-specific lethal 1 homolog
